Pathway figure: The NGF metabolic pathway in healthy brains and its deregulation in Down’s syndrome
Paper: Nerve growth factor metabolic dysfunction in Down’s syndrome brains. M. Florencia Iulita, et al. Brain. 2014 Mar;137(3):860-872. PMC3927704, F7

Caption: Schematic representation of the NGF metabolic pathway in healthy brains and its deregulation in Down’s syndrome. (A) The NGF precursor is released to the extracellular space along with the convertases and zymogens necessary for its maturation and subsequent degradation. ProNGF is cleaved extracellulary and converted to mature NGF by plasmin. Plasmin derives from plasminogen by the action of tPA. Neuroserpin is the endogenous tPA inhibitor in the CNS. Mature NGF (mNGF) is degraded by MMP9, which is also released from neurons along with its endogenous inhibitor TIMP1. (B) In Down’s syndrome brains there is a failure in proNGF maturation due to reduced plasminogen and tPA as well as enhanced neuroserpin levels. Down’s syndrome brains also exhibit increased MMP9 activity and higher TIMP1 levels, likely contributing to enhanced mature NGF degradation.
